Eomes: innate immunity interactions
Curated in InnateDB. Organism: Mus musculus.

- Eomes interacts with Prdm1 (physical association; Eomes dna). chromatin immunoprecipitation assay, T cell, spleen, PMID 24120360
- Nfkb1 interacts with Eomes (physical association; Eomes dna). chromatin immunoprecipitation assays, macrophage, splenocyte, PMID 19265115
- Notch1 interacts with Eomes (physical association; Eomes dna). chromatin immunoprecipitation assays, macrophage, splenocyte, PMID 19265115
- Rbpj interacts with Eomes (physical association; Eomes dna). chromatin immunoprecipitation assays, macrophage, splenocyte, PMID 19265115